EC 2.7.11.1: non-specific serine/threonine protein kinase (BRENDA) (part 27 of 28)

Protein in Artemia parthenogenetica: RSK (B0EXJ4) [Dai 2008]
Specific activity in Artemia parthenogenetica: using immunochemistry, morphology, and cell cycle analysis, the identified Artemia RSK is established to be specifically activated during the post-embryonic and early larval developmental stages when arrested cells of encysted embryos resume mitoses [Dai 2008]
Source tissue in Artemia parthenogenetica: embryo [Dai 2008]
Variants in Artemia parthenogenetica: in vivo knockdown of RSK activity by RNA interference, kinase inhibition, and antibody neutralization consistently induced defective larvae with distinct gaps between the exoskeleton and internal tissues. In these abnormal individuals, mitoses are detected to be largely inhibited in the affected regions [Dai 2008]
Cloning in Artemia parthenogenetica: expressed in Escherichia coli [Dai 2008]
Application in Artemia parthenogenetica: molecular biology (results display the requirement of RSK activity during Artemia development and suggest its role in termination of cell cycle (G2/Mphase) arrest and promotion of mitogenesis) [Dai 2008]
Names used in Artemia parthenogenetica: p90 ribosomal S6 kinase [Dai 2008]; RSK [Dai 2008]

Protein in Arabidopsis thaliana Col-0: CPK21 (Q9ZSA2) [Franz 2011]; genes cka1, cka2, cka3, and cka4 encoding the four subunits [Lu 2011]; CKA4 (O64816) [Mulekar 2015b]
Natural substrates and products in Arabidopsis thaliana Col-0: ATP + CIRCADIAN CLOCK ASSOCIATED1 -> ADP + phosphorylated CIRCADIAN CLOCK ASSOCIATED1 (transcription factor CIRCADIAN CLOCK ASSOCIATED1, i.e. CCA1) [Lu 2011]
Substrates and products in Arabidopsis thaliana Col-0: ATP + histone -> ADP + phosphorylated histone [Franz 2011]; ATP + syntide2 -> ADP + phosphorylated syntide2 [Franz 2011]; ATP + CIRCADIAN CLOCK ASSOCIATED1 -> ADP + phosphorylated CIRCADIAN CLOCK ASSOCIATED1 [Lu 2011]; ATP + WheIF4B protein -> ADP + phospho-WheIF4B protein (recombinant artificial substrate) [Mulekar 2015b]

Protein in Bifidobacterium longum B379M: M1QEG4, M1R338, M1R341, M1R969, M1RFK9, M1RNN3 [Alekseeva 2015a]; M1QEG4, M1R338, M1R344, M1R969, M1RFK9, M1RNN3 [Alekseeva 2015b]
Natural substrates and products in Bifidobacterium longum B379M: ATP + a protein -> ADP + a phosphoprotein [Alekseeva 2015a]; ATP + a protein <=> ADP + a phosphoprotein [Alekseeva 2015b]
Substrates and products in Bifidobacterium longum B379M: isoform Pkb3 is able to autophosphorylate its catalytic domain [Alekseeva 2015a]; the enzyme performs autophosphorylation [Alekseeva 2015b]; the enzyme does not perform autophosphorylation [Alekseeva 2015b]; the enzyme's catalytic domain performs autophosphorylation [Alekseeva 2015b]

Protein in Dictyostelium discoideum: pkgB (P28178) [Haribabu 1991]; casK (Q02720) (alpha-chain) [Kikkawa 1992]
Natural substrates and products in Dictyostelium discoideum: the enzyme is essential for vegetative growth of Dictyostelium discoideum, the alpha subunit is expressed constitutively like its mRNA during the life cycle [Kikkawa 1992]
Substrates and products in Dictyostelium discoideum: casein + ATP -> phosphorylated casein + ADP [Kikkawa 1992]
Cloning in Dictyostelium discoideum: alpha-subunit [Kikkawa 1992]
Names used in Dictyostelium discoideum: protein kinase 2 [Haribabu 1991]; casein kinase II [Kikkawa 1992]

Protein in Mycolicibacterium smegmatis: studied in [Gopalaswamy 2008]
Variants in Mycolicibacterium smegmatis: K41M (mutated residue locates in subdomain II of STPKs, is highly conserved and results in loss of kinase activity) [Gopalaswamy 2008]; the Ms-pknF gene is overexpressed in Mycobacterium smegmatis mc2155 under the control of an inducible acetamidase promoter. The overexpressing strain displays altered colony morphology, defective slidingmotility and biofilm formation. These data indicate a role for PknF in biofilm formation, possibly associated with alterations in glycopeptidolipid composition [Gopalaswamy 2008]
Molecular weight in Mycolicibacterium smegmatis: 56000 Da (SDS-PAGE) [Gopalaswamy 2008]
Cloning in Mycolicibacterium smegmatis: expressed in Escherichia coli as a His-tagged fusion protein [Gopalaswamy 2008]
Names used in Mycolicibacterium smegmatis: Ms-pknF [Gopalaswamy 2008]; serine-threonine kinase PknF [Gopalaswamy 2008]

Protein in Aplysia sp.: studied in [Kimura 2008]
Inhibitors (-) in Aplysia sp.: KN-93 (sselective inhibitor for CaMKII) [Kimura 2008]
Source tissue in Aplysia sp.: neuron [Kimura 2008]
Variants in Aplysia sp.: in identified B6 neurons of Aplysia buccal ganglia under voltage-clamp, application of quisqualic acid (QA) induces a unique slow K+-current response independent of G-protein. The QA-induced K+-current response markedly increases by intracellular application of KN-93, a Ca2+/CaM-dependent kinase II (CaMKII) inhibitor [Kimura 2008]
Names used in Aplysia sp.: Ca2+/calmodulin-dependent protein kinase II [Kimura 2008]; CaMKII [Kimura 2008]

Protein in Saccharomyces cerevisiae BY4742: gene ENV7 [Manandhar 2013]
Substrates and products in Saccharomyces cerevisiae BY4742: ATP + beta-casein -> ADP + phosphorylated beta-casein [Manandhar 2013]; ATP + histone H1 -> ADP + phosphorylated histone H1 [Manandhar 2013]; ATP + histone H2B -> ADP + phosphorylated histone H2B [Manandhar 2013]; ATP + histone H3 -> ADP + phosphorylated histone H3 [Manandhar 2013]; ATP + myelin basic protein -> ADP + phosphorylated myelin basic protein [Manandhar 2013]

Protein in Firmicutes: human pathogenic, pro-biotic, and antibiotic-producing [Zakharevich 2012]
Cofactors in Firmicutes: ATP (physicochemical properties of amino acid residues in the ATP-binding site of the enzyme, overview. Nine residues are identified that line the surface of the adenine-binding pocket, and ESTPKs are classified based on these signatures) [Zakharevich 2012]
Function in Firmicutes: evolution (classification of amino acid residues in the ATP-binding site of the enzyme in diverse Gram-positive bacteria, 20 groups, phylogenetic tree and homology modeling, overview) [Zakharevich 2012]
Application in Firmicutes: drug development (the eukaryotic-like serine/threonine protein kinases are targets for the treatment of tuberculosis) [Zakharevich 2012]
Names used in Firmicutes: ESTPK [Zakharevich 2012]; eukaryotic-like serine/threonine protein kinase [Zakharevich 2012]

Protein in Mycobacterium tuberculosis variant bovis: studied in [Nakedi 2018]
Natural substrates and products in Mycobacterium tuberculosis variant bovis: ATP + FHA-domain containing protein GarA -> ADP + phosphorylated FHA-domain containing protein GarA [Nakedi 2018]
Substrates and products in Mycobacterium tuberculosis variant bovis: identification of novel physiological substrates of Mycobacterium bovis BCG protein kinase G (PknG) by label-free quantitative phosphoproteomics [Nakedi 2018]
Function in Mycobacterium tuberculosis variant bovis: physiological function (thed enzyme (PknG) plays an important regulatory role in mycobacterial metabolism, through phosphorylation of ATP binding proteins and enzymes in the TCA cycle) [Nakedi 2018]
Names used in Mycobacterium tuberculosis variant bovis: BCG protein kinase G [Nakedi 2018]; PknG [Nakedi 2018]

Protein in Neurospora crassa: nrc-2 (O42626) [Kothe 1998]; cot-1 (P38679) [Yarden 1992]
Natural substrates and products in Neurospora crassa: the enzyme is required to repress entry into the conidiation program [Kothe 1998]
Names used in Neurospora crassa: serine/threonine-protein kinase nrc-2 [Kothe 1998]; serine/threonine-protein kinase cot-1 [Yarden 1992]

Protein in Aplysia californica: P21901 [Beushausen 1990]
Natural substrates and products in Aplysia californica: kinase plays a part in regulating events associated with fertilization [Beushausen 1990]
Activators (+) in Aplysia californica: AMP (dependent on AMP) [Beushausen 1990]
Source tissue in Aplysia californica: spermatozoon (transcripts encoding CAPL-B, an apparent member of the cyclic-nucleotide-regulated kinase subfamily in Aplysia californica, are found exclusively in the ovotestis and are concentrated in meiotic and postmeiotic spermatogenic cells. The CAPL-B polypeptide is present in mature spermatozoa) [Beushausen 1990]
Names used in Aplysia californica: spermatozoon associated protein kinase [Beushausen 1990]

Protein in Daucus carota: P28582 [Suen 1991]; CRK (P53681) [Lindzen 1995]
Cloning in Daucus carota: isolation of cDNA [Lindzen 1995]
Names used in Daucus carota: calcium-dependent protein kinase [Suen 1991]; CDPK-related protein kinase [Lindzen 1995]

Protein in Glycine max: P28583 [Harper 1991]
Metals and ions in Glycine max: Ca2+ (activity is dependent on) [Harper 1991]
Subunits in Glycine max: x * 57175, calculation from nucleotide sequence [Harper 1991]
Molecular weight in Glycine max: 57175 Da (x * 57175, calculation from nucleotide sequence) [Harper 1991]
Names used in Glycine max: calcium-dependent protein kinase SK5 [Harper 1991]

Protein in Vaccinia virus: OPG187 (P16913) [Howard 1989, Smith 1991, Traktman 1989]; OPG187 (P20505) (Copenhagen P20505) [Goebel 1990]
Natural substrates and products in Vaccinia virus: ATP + a protein -> ADP + a phosphoprotein (the enzyme is essential for viral replication) [Traktman 1989]
Molecular weight in Vaccinia virus: 34000 Da [Traktman 1989]
Names used in Vaccinia virus: 30 kDa protein kinase homolog [Howard 1989, Smith 1991, Traktman 1989, Goebel 1990]

Protein in Theileria parva: TP04_0659 (P28547) (alpha-chain) [ole-MoiYoi 1992]
Substrates and products in Theileria parva: casein + ATP -> phosphorylated casein + ADP [ole-MoiYoi 1992]
Source tissue in Theileria parva: bovine lymphocytes transformed by Theileria parva [ole-MoiYoi 1992]; schizont [ole-MoiYoi 1992]
Names used in Theileria parva: casein kinase II [ole-MoiYoi 1992]

Protein in Streptomyces coelicolor A3(2): gene afsK [Horinouchi 2003]
Natural substrates and products in Streptomyces coelicolor A3(2): ATP + AfsR protein -> ADP + AfsR phosphoprotein (kinase AfsK specifically phosphorylates AfsR, a transcriptional activator with ATPase activity, starting a signal transduction pathway via induction of AfsS expression, thereby controlling the secondary metabolism of the bacterium, overview) [Horinouchi 2003]; AfsK is a Hanks-type protein kinase [Horinouchi 2003]
Substrates and products in Streptomyces coelicolor A3(2): ATP + AfsR protein -> ADP + AfsR phosphoprotein (phosphorylation of serine and threonine residues by activated kinase AfsK, and by PkaG and SCD10.09, the Streptomyces coelicolor strain A3(2) contains more than 40 enzymes phosphorylating the substrate AsfR) [Horinouchi 2003]; AfsK, PkaG, and SCD10 perform autophosphorylation [Horinouchi 2003]

Protein in Deinococcus radiodurans ATCC 13939: rqkA (Q9RRH3) [Rajpurohit 2013a, Rajpurohit 2013b]
Natural substrates and products in Deinococcus radiodurans ATCC 13939: ATP + PprA protein -> ADP + PprA phosphoprotein (phosphorylation at threonine 72, serine 112, and threonine 144) [Rajpurohit 2013a]
Substrates and products in Deinococcus radiodurans ATCC 13939: ATP + maltose binding protein -> ADP + phospho-maltose binding protein [Rajpurohit 2013b]; ATP + PprA -> ADP + phospho-PprA (RqkA phosphorylates PprA at T72, S112, and T144 in vitro with the majority of it goes to T72 site. Unlike wild-type PprA and single mutants of T72, S112, and T144 residues, the T72A/S112A double and T72A/S112A/T144A triple mutant derivatives of PprA are no substrates. In vivo phosphorylation of PprA and mapping of its phosphosites, overview) [Rajpurohit 2013b]; RqkA performs autophosphorylation [Rajpurohit 2013b]

Protein in Atrina pectinata: A0A159X5U5 [Li 2016]
Function in Atrina pectinata: physiological function (the enzyme plays a functional role during spermatogenesis) [Li 2016]
Source tissue in Atrina pectinata: testis [Li 2016]
Names used in Atrina pectinata: testis-specific serine/threonine kinase 1 [Li 2016]; TSSK1 [Li 2016]

Protein in Chlamydomonas sp.: studied in [Trotta 2016a]
Natural substrates and products in Chlamydomonas sp.: ATP + light-harvesting complex II -> ADP + phosphorylated light-harvesting complex II [Trotta 2016a]
Names used in Chlamydomonas sp.: serine/threonine protein kinase [Trotta 2016a]; Stt7 [Trotta 2016a]; threonine-protein kinase7 [Trotta 2016a]

Protein in Serratia marcescens: A0A1S4NYE5 [Li 2018]
Function in Serratia marcescens: physiological function (the enzyme (PpkA) is essential for T6SS secretion in Serratia marcescens since its deletion eliminated the secretion of haemolysin co-regulated protein, while the periplasmic and transmembrane portion of PpkA is disposable for T6SS secretion) [Li 2018]
Localisation in Serratia marcescens: membrane (membrane-spanning protein) [Li 2018]
Crystal structure in Serratia marcescens: sitting-drop vapour-diffusion method at 16°C. The structure of PpkA-294 is determined in its apo form to a 1.6 A resolution as well as in complex with ATP to a 1.41 A resolution and with an ATP analogue AMP-PCP to a 1.45 A resolution. The residues in the activation loop of PpkA-294 are fully determined, and the N-terminus of the loop is folded into an unprecedented inhibitory helix, revealing that the PpkA kinase domain is in an autoinhibitory state [Li 2018]
Names used in Serratia marcescens: PpkA [Li 2018]

Protein in Secale cereale: RKIN1 (Q02723) [Alderson 1991]
Natural substrates and products in Secale cereale: RKIN1 protein has a role in the control of carbon metabolism in endosperms of rye [Alderson 1991]
Names used in Secale cereale: carbon catabolite derepressing protein kinase [Alderson 1991]; RKIN1 protein [Alderson 1991]

Protein in Streptococcus pneumoniae Cp 1015: studied in [Novakova 2005]
Natural substrates and products in Streptococcus pneumoniae Cp 1015: protein kinase StkP and Mn2+-dependent cytosolic protein phosphatase PhpP act as a functional pair in vivo [Novakova 2005]
Substrates and products in Streptococcus pneumoniae Cp 1015: ATP + phosphoglucosamine mutase -> ADP + phosphorylated phosphoglucosamine mutase [Novakova 2005]; StkP performs autophosphorylation, StkP is dephosphorylated by PhpP, a PP2C-type protein phosphatase [Novakova 2005]

Protein in Saccharomyces cerevisiae BY4741: and diverse modified strains, overview [Stalder 2016b]
Natural substrates and products in Saccharomyces cerevisiae BY4741: ATP + Sec2p -> ADP + phospho-Sec2p [Stalder 2016b]
Substrates and products in Saccharomyces cerevisiae BY4741: ATP + Sec2p -> ADP + phospho-Sec2p (wild-type Sec2p and recombinant GST-tagged Sec2p 1-508 protein) [Stalder 2016b]; Yck2p protein performs autophosphorylation. The casein kinase Yck2p binds to the autoinhibitory region of Sec2p and phosphorylates Sec2p in vitro and in vivo, phosphorylation of the phosphoregion at amino acids 181-188 [Stalder 2016b]

Protein in Toxoplasma gondii RH: H3K408 [Kato 2016]
Substrates and products in Toxoplasma gondii RH: ATP + GAP45 protein -> ADP + phosphorylated GAP45 protein (the enzyme phosphorylates GAP45 protein at Ser163 and Ser167) [Kato 2016]; ATP + histone -> ADP + phosphorylated histone [Kato 2016]; the enzyme exhibits calmodulin-independent autophosphorylation and substrate phosphorylation activity [Kato 2016]

Protein in Avian carcinoma Mill Hill virus 2: V-MIL (P00531) [Kan 1984, Sutrave 1984]
Molecular weight in Avian carcinoma Mill Hill virus 2: complete nucleotide sequence of v-mil [Sutrave 1984]
Names used in Avian carcinoma Mill Hill virus 2: serine/threonine-protein kinase transforming protein mil [Kan 1984, Sutrave 1984]

Protein in Coturnix japonica: BRAF (P34908) [Eychene 1992]
Cloning in Coturnix japonica: expression in COS cells [Eychene 1992]
Names used in Coturnix japonica: RMIL serine/threonine-protein kinase [Eychene 1992]

Protein in [Candida] glabrata: SNF1 (Q00372) [Petter 1996]
Natural substrates and products in [Candida] glabrata: the enzyme is essential for the derepression of glucose repression, interacts with additional regulatory pathways and affects the expression of multiple target genes [Petter 1996]
Names used in [Candida] glabrata: carbon catabolite derepressing protein kinase [Petter 1996]

Protein in Anabaena sp.: pknA (P54734) (strain PCC 7120) [Kaneko 2001, Zhang 1993]
Natural substrates and products in Anabaena sp.: ATP + a protein -> ADP + a phosphoprotein (pknA is required for both normal cellular growth and differentiation) [Zhang 1993]
Names used in Anabaena sp.: serine/threonine-protein kinase pknA [Kaneko 2001, Zhang 1993]

Protein in Orgyia pseudotsugata multiple nucleopolyhedrovirus: PK1 (O10269) [Ahrens 1997]
Substrates and products in Orgyia pseudotsugata multiple nucleopolyhedrovirus: ATP + a protein -> ADP + a phosphoprotein [Ahrens 1997]
Names used in Orgyia pseudotsugata multiple nucleopolyhedrovirus: serine/threonine-protein kinase 1 [Ahrens 1997]

Protein in Heliothis zea nuclear polyhedrosis virus: PK1 (P41719) [Le 1997]
Substrates and products in Heliothis zea nuclear polyhedrosis virus: ATP + a protein -> ADP + a phosphoprotein [Le 1997]
Names used in Heliothis zea nuclear polyhedrosis virus: serine/threonine-protein kinase 1 [Le 1997]

Protein in Lymantria dispar multiple nucleopolyhedrovirus: PK1 (P41720) [Bischoff 1994]
Substrates and products in Lymantria dispar multiple nucleopolyhedrovirus: ATP + a protein -> ADP + a phosphoprotein [Bischoff 1994]
Names used in Lymantria dispar multiple nucleopolyhedrovirus: serine/threonine-protein kinase 1 [Bischoff 1994]

Protein in Staphylococcus aureus 8325: studied in [Donat 2009]
Substrates and products in Staphylococcus aureus 8325: ATP + adenylosuccinate synthase -> ADP + phosphorylated adenylosuccinate synthase (PknB specifically phosphorylates adenylosuccinate synthase, phosphorylated adenylosuccinate synthase shows a 1.8fold decrease in enzymatic activity compared to unphosphorylated enzyme) [Donat 2009]; ATP + myelin basic protein -> ADP + phosphorylated myelin basic protein [Donat 2009]

Protein in Arabidopsis thaliana Col0: 14 isozymes of the three main CDPK subgroups: CPKs 2, 4, 5, 11 and 25 from subgroup 1, CPKs 3, 9 and 19 from subgroup 2, and CPKs 7, 8, 10, 13, 30 and 32 from subgroup 3 [Boudsocq 2012]
Substrates and products in Arabidopsis thaliana Col0: ATP + histone -> ADP + phosphorylated histone [Boudsocq 2012]; ATP + syntide-2 -> ADP + phosphorylated syntide-2 (very low activity with iozyme CPK13, higher activity with isozyme CPK19, isozyme specific activities, overview) [Boudsocq 2012]

Protein in Klebsiella pneumoniae MGH78578: gene kpnK or KPN_04169 [Srinivasan 2012]
Natural substrates and products in Klebsiella pneumoniae MGH78578: KpnK specifically phosphorylates serine and threonine residues, and KpnK shows autophosphorylation activity [Srinivasan 2012]
Substrates and products in Klebsiella pneumoniae MGH78578: ATP + chicken basic protein -> ADP + phosphorylated chicken basic protein [Srinivasan 2012]

Protein in Zea mays Mona: studied in [Lebska 2010]
Natural substrates and products in Zea mays Mona: ATP + maize eukaryotic translation initiation factor 5A -> ADP + phosphorylated maize eukaryotic translation initiation factor 5A [Lebska 2010]
Substrates and products in Zea mays Mona: ATP + maize eukaryotic translation initiation factor 5A -> ADP + phosphorylated maize eukaryotic translation initiation factor 5A (phosphorylation at Ser2 by CK2. Zea mays, Arabidopsis thaliana, and Saccharomyces cerevisiae eIF5A wild-type proteins are efficient substrates, while their S2A mutants are not phosphorylated, the S4A mutant is phosphorylated) [Lebska 2010]

Protein in Streptomyces coelicolor A3 (2) M145: pkaE (Q9ZNB6) [Urabe 2015a]
Natural substrates and products in Streptomyces coelicolor A3 (2) M145: ATP + KbpA protein -> ADP + phosphorylated KbpA protein [Urabe 2015a]
Substrates and products in Streptomyces coelicolor A3 (2) M145: the recombinant enzyme is autophosphorylated at threonine residues only [Urabe 2015a]

Protein in Streptomyces coelicolor A3(2) M145: pkaE (Q9ZNB6) [Urabe 2015b]
Substrates and products in Streptomyces coelicolor A3(2) M145: ATP + KbpA recombinant His-tagged substrate, 28 kDa; products: ADP + phospho-KbpA [Urabe 2015b]; recombinant PkaE autophosphorylates at threonine residues only, but not serine or tyrosine residues; products: (not stated) [Urabe 2015b]

References:
[Kan 1984] Kan, N.C.; Flordellis, C.S.; Mark, G.E.; Duesberg, P.H.; Papas, T.S. A common onc gene sequence transduced by avian carcinoma virus MH2 and by murine sarcoma virus 3611 (1984), Science, 223, 813-816.
[Sutrave 1984] Sutrave, P.; Bonner, T.I.; Rapp, U.R.; Jansen, H.W.; Patschinsky, T.; Bister, K. Nucleotide sequence of avian retroviral oncogene v-mil: homologue of murine retroviral oncogene v-raf (1984), Nature, 309, 85-88.
[Eychene 1992] Eychene, A.; Barnier, J.V.; Dezelee, P.; Marx, M.; Laugier, D.; Calogeraki, I.; Calothy, G. Quail neuroretina c-Rmil( B-raf) proto-oncogene cDNAs encode two proteins of 93.5 and 95 kDa resulting from alternative splicing (1992), Oncogene, 7, 1315-1323.
[Kothe 1998] Kothe, G.O.; Free, S.J. The isolation and characterization of nrc-1 and nrc-2, two genes encoding protein kinases that control growth and development in Neurospora crassa (1998), Genetics, 149, 117-130.
[Beushausen 1990] Beushausen, S.; Bayley, H. A relative of the catalytic subunit of cyclic AMP-dependent protein kinase in Aplysia spermatozoa (1990), Mol. Cell. Biol., 10, 6775-6780.
[Haribabu 1991] Haribabu, B.; Dottin, R.P. Identification of a protein kinase multigene family of Dictyostelium discoideum: molecular cloning and expression of a cDNA encoding a developmentally regulated protein kinase (1991), Proc. Natl. Acad. Sci. USA, 88, 1115-1119.
[Yarden 1992] Yarden, O.; Plamann, M.; Ebbole, D.J.; Yanofsky, C. Cot-1, a gene required for hyphal elongation in Neurospora crassa, encodes a protein kinase (1992), EMBO J., 11, 2159-2166.
[Suen 1991] Suen, K.L.; Choi, J.H. Isolation and sequence analysis of a cDNA clone for a carrot calcium-dependent protein kinase: homology to calcium/calmodulin-dependent protein kinases and to calmodulin (1991), Plant Mol. Biol., 17, 581-590.
[Harper 1991] Harper, J.F.; Sussman, M.R.; Schaller, G.E.; Putnam-Evans, C.; Charbonneau, H.; Harmon, A.C. A calcium-dependent protein kinase with a regulatory domain similar to calmodulin (1991), Science, 252, 951-954.
[Lindzen 1995] Lindzen, E.; Choi, J.H. A carrot cDNA encoding an atypical protein kinase homologous to plant calcium-dependent protein kinases (1995), Plant Mol. Biol., 28, 785-797.
[Petter 1996] Petter, R.; Kwon-Chung, K.J. Disruption of the SNF1 gene abolishes trehalose utilization in the pathogenic yeast Candida glabrata (1996), Infect. Immun., 64, 5269-5273.
[Alderson 1991] Alderson, A.; Sabelli, P.A.; Dickinson, J.R.; Cole, D.; Richardson, M.; Kreis, M.; Shewry, P.R.; Halford, N.G. Complementation of snf1, a mutation affecting global regulation of carbon metabolism in yeast, by a plant protein kinase cDNA (1991), Proc. Natl. Acad. Sci. USA, 88, 8602-8605.
[Howard 1989] Howard, S.T.; Smith, G.L. Two early vaccinia virus genes encode polypeptides related to protein kinases (1989), J. Gen. Virol., 70, 3187-3201.
[Smith 1991] Smith, G.L.; Chan, Y.S.; Howard, S.T. Nucleotide sequence of 42 kbp of vaccinia virus strain WR from near the right inverted terminal repeat (1991), J. Gen. Virol., 72, 1349-1376.
[Traktman 1989] Traktman, P.; Anderson, M.K.; Rempel, R.E. Vaccinia virus encodes an essential gene with strong homology to protein kinases (1989), J. Biol. Chem., 264, 21458-21461.
[Goebel 1990] Goebel, S.J.; Johnson, G.P.; Perkus, M.E.; Davis, S.W.; Winslow, J.P.; Paoletti, E. The complete DNA sequence of vaccinia virus (1990), Virology, 179; 247-266, 517-263.
[Kikkawa 1992] Kikkawa, U.; Mann, S.K.; Firtel, R.A.; Hunter, T. Molecular cloning of casein kinase II alpha subunit from Dictyostelium discoideum and its expression in the life cycle (1992), Mol. Cell. Biol., 12, 5711-5723.
[ole-MoiYoi 1992] ole-MoiYoi, O.K.; Sugimoto, C.; Conrad, P.A.; Macklin, M.D. Cloning and characterization of the casein kinase II alpha subunit gene from the lymphocyte-transforming intracellular protozoan parasite Theileria parva (1992), Biochemistry, 31, 6193-6202.
[Kaneko 2001] Kaneko, T.; Nakamura, Y.; Wolk, C.P.; Kuritz, T.; et al. Complete genomic sequence of the filamentous nitrogen-fixing cyanobacterium Anabaena sp. strain PCC 7120 (2001), DNA Res., 8; 205-213, 227-253.
[Zhang 1993] Zhang, C.C. A gene encoding a protein related to eukaryotic protein kinases from the filamentous heterocystous cyanobacterium Anabaena PCC 7120 (1993), Proc. Natl. Acad. Sci. USA, 90, 11840-11844.
[Ahrens 1997] Ahrens, C.H.; Russell, R.L.; Funk, C.J.; Evans, J.T.; Harwood, S.H.; Rohrmann, G.F. The sequence of the Orgyia pseudotsugata multinucleocapsid nuclear polyhedrosis virus genome (1997), Virology, 229, 381-399.
[Le 1997] Le, T.H.; Wu, T.; Robertson, A.; Bulach, D.; Cowan, P.; Goodge, K.; Tribe, D. Genetically variable triplet repeats in a RING-finger ORF of Helicoverpa species baculoviruses (1997), Virus Res., 49, 67-77.
[Bischoff 1994] Bischoff, D.S.; Slavicek, J.M. Identification and characterization of a protein kinase gene in the Lymantria dispar multinucleocapsid nuclear polyhedrosis virus (1994), J. Virol., 68, 1728-1736.
[Novakova 2005] Novakova, L.; Saskova, L.; Pallova, P.; Janecek, J.; Novotna, J.; Ulrych, A.; Echenique, J.; Trombe, M.C.; Branny, P. Characterization of a eukaryotic type serine/threonine protein kinase and protein phosphatase of Streptococcus pneumoniae and identification of kinase substrates (2005), FEBS J., 272, 1243-1254.
[Horinouchi 2003] Horinouchi, S. AfsR as an integrator of signals that are sensed by multiple serine/threonine kinases in Streptomyces coelicolor A3(2) (2003), J. Ind. Microbiol. Biotechnol., 30, 462-467.
[Gopalaswamy 2008] Gopalaswamy, R.; Narayanan, S.; Jacobs, W.R.; Av-Gay, Y. Mycobacterium smegmatis biofilm formation and sliding motility are affected by the serine/threonine protein kinase PknF (2008), FEMS Microbiol. Lett., 278, 121-127.
[Dai 2008] Dai, J.Q.; Zhu, X.J.; Liu, F.Q.; Xiang, J.H.; Nagasawa, H.; Yang, W.J. Involvement of p90 ribosomal S6 kinase in termination of cell cycle arrest during development of Artemia-encysted embryos (2008), J. Biol. Chem., 283, 1705-1712.
[Kimura 2008] Kimura, S.; Kawasaki, S.; Watanabe, S.; Fujita, R.; Sasaki, K. Regulatory roles of Ca2+/calmodulin-dependent protein kinase II and protein phosphatase 2A on the quisqualic acid-induced K+-current response in identified neurons of Aplysia (2008), Neurosci. Res., 60, 73-81.
[Donat 2009] Donat, S.; Streker, K.; Schirmeister, T.; Rakette, S.; Stehle, T.; Liebeke, M.; Lalk, M.; Ohlsen, K. Transcriptome and functional analysis of the eukaryotic-type serine/threonine kinase PknB in Staphylococcus aureus (2009), J. Bacteriol., 191, 4056-4069.
[Boudsocq 2012] Boudsocq, M.; Droillard, M.; Regad, L.; Lauriere, C. Characterization of Arabidopsis calcium-dependent protein kinases: activated or not by calcium? (2012), Biochem. J., 447, 291-299.
[Srinivasan 2012] Srinivasan, V.; Vaidyanathan, V.; Mondal, A.; Venkataramaiah, M.; Rajamohan, G. Functional characterization of a novel Mn2+ dependent protein serine/threonine kinase KpnK, produced by Klebsiella pneumoniae strain MGH78578 (2012), FEBS Lett., 586, 3778-3786.
[Lebska 2010] Lebska, M.; Ciesielski, A.; Szymona, L.; Godecka, L.; Lewandowska-Gnatowska, E.; Szczegielniak, J.; Muszynska, G. Phosphorylation of maize eukaryotic translation initiation factor 5A (eIF5A) by casein kinase 2: Identification of phosphorylated residue and influence on intracellular localization of eIF5A (2010), J. Biol. Chem., 285, 6217-6226.
[Manandhar 2013] Manandhar, S.; Ricarte, F.; Cocca, S.; Gharakhanian, E. Saccharomyces cerevisiae Env7 is a novel serine/threonine kinase 16-related protein kinase and negatively regulates organelle fusion at the lysosomal vacuole (2013), Mol. Cell. Biol., 33, 526-542.
[Franz 2011] Franz, S.; Ehlert, B.; Liese, A.; Kurth, J.; Cazale, A.; Romeis, T. Calcium-dependent protein kinase CPK21 functions in abiotic stress response in Arabidopsis thaliana (2011), Mol. Plant, 4, 83-96.
[Lu 2011] Lu, S.; Liu, H.; Knowles, S.; Li, J.; Ma, L.; Tobin, E.; Lin, C. A role for protein kinase casein kinase2 alpha-subunits in the Arabidopsis circadian clock (2011), Plant Physiol., 157, 1537-1545.
[Zakharevich 2012] Zakharevich, N.; Osolodkin, D.; Artamonova, I.; Palyulin, V.; Zefirov, N.; Danilenko, V. Signatures of the ATP-binding pocket as a basis for structural classification of the serine/threonine protein kinases of gram-positive bacteria (2012), Proteins, 80, 1363-1376.
[Alekseeva 2015a] Alekseeva, M.; Mavletova, D.; Kolchina, N.; Nezametdinova, V.; Danilenko, V. Isolation and purification of recombinant serine/threonine protein kinases of the strain Bifidobacterium longum B379M and investigation of their activity (2015), Biochemistry, 80, 1303-1311.
[Urabe 2015a] Urabe, H.; Ogawara, H.; Motojima, K. Expression and characterization of Streptomyces coelicolor serine/threonine protein kinase PkaE (2015), Biosci. Biotechnol. Biochem., 79, 855-862.
[Rajpurohit 2013a] Rajpurohit, Y.; Misra, H. Structure-function study of deinococcal serine/threonine protein kinase implicates its kinase activity and DNA repair protein phosphorylation roles in radioresistance of Deinococcus radiodurans (2013), Int. J. Biochem. Cell Biol., 45, 2541-2552.
[Li 2016] Li, H.; Kong, L.; Yu, R.; Yu, H.; Li, Q. Characterization, expression, and functional analysis of testis-specific serine/threonine kinase 1 (Tssk1) in the pen shell Atrina pectinata (2016), Invertebr. Reprod. Dev., 60, 118-125.
[Trotta 2016a] Trotta, A.; Suorsa, M.; Rantala, M.; Lundin, B.; Aro, E. Serine and threonine residues of plant STN7 kinase are differentially phosphorylated upon changing light conditions and specifically influence the activity and stability of the kinase (2016), Plant J., 87, 484-494.
[Alekseeva 2015b] Alekseeva, M.; Mavletova, D.; Kolchina, N.; Nezametdinova, V.; Danilenko, V. Isolation and purification of recombinant serine/threonine protein kinases of the strain Bifidobacterium longum B379M and investigation of their activity (2015), Biochemistry, 80, 1303-1311 .
[Urabe 2015b] Urabe, H.; Ogawara, H.; Motojima, K. Expression and characterization of Streptomyces coelicolor serine/threonine protein kinase PkaE (2015), Biosci. Biotechnol. Biochem., 79, 855-862 .
[Rajpurohit 2013b] Rajpurohit, Y.; Misra, H. Structure-function study of deinococcal serine/threonine protein kinase implicates its kinase activity and DNA repair protein phosphorylation roles in radioresistance of Deinococcus radiodurans (2013), Int. J. Biochem. Cell Biol., 45, 2541-2552 .
[Stalder 2016b] Stalder, D.; Novick, P. The casein kinases Yck1p and Yck2p act in the secretory pathway, in part, by regulating the Rab exchange factor Sec2p (2016), Mol. Biol. Cell, 27, 686-701 .
[Mulekar 2015b] Mulekar, J.; Huq, E. Arabidopsis casein kinase 2 alpha4 subunit regulates various developmental pathways in a functionally overlapping manner (2015), Plant Sci., 236, 295-303 .
[Li 2018] Li, P.; Xu, D.; Ma, T.; Wang, D.; Li, W.; He, J.; Ran, T.; Wang, W. Crystal structures of the kinase domain of PpkA, a key regulatory component of T6SS, reveal a general inhibitory mechanism (2018), Biochem. J., 475, 2209-2224 .
[Nakedi 2018] Nakedi, K.; Calder, B.; Banerjee, M.; Giddey, A.; Nel, A.; Garnett, S.; Blackburn, J.; Soares, N. Identification of novel physiological substrates of Mycobacterium bovis BCG protein kinase G (PknG) by label-free quantitative phosphoproteomics (2018), Mol. Cell. Proteomics, 17, 1365-1377 .
[Kato 2016] Kato, K.; Sugi, T.; Takemae, H.; Takano, R.; Gong, H.; Ishiwa, A.; Horimoto, T.; Akashi, H. Characterization of a Toxoplasma gondii calcium calmodulin-dependent protein kinase homolog (2016), Parasit. Vectors, 9, 405 .